hsa-miR-1229-3p
Homo sapiens, DIANA-TarBase

Experimentally supported targets (58):
- ADGRD1 (adhesion G protein-coupled receptor D1)
- AHNAK (AHNAK nucleoprotein)
- ANKHD1-EIF4EBP3 (ANKHD1-EIF4EBP3 readthrough)
- AOX1 (aldehyde oxidase 1)
- ARFGEF2 (ARF guanine nucleotide exchange factor 2)
- ARHGEF12 (Rho guanine nucleotide exchange factor 12)
- BAP1 (BRCA1 associated deubiquitinase 1)
- BET1L (Bet1 golgi vesicular membrane trafficking protein like)
- CALU (calumenin)
- CDC42EP4 (CDC42 effector protein 4)
- CDH13 (cadherin 13)
- CELF1 (CUGBP Elav-like family member 1)
- CENPF (centromere protein F)
- CHCHD2 (coiled-coil-helix-coiled-coil-helix domain containing 2)
- CHD6 (chromodomain helicase DNA binding protein 6)
- CNIH3 (cornichon family AMPA receptor auxiliary protein 3)
- CTDSP2 (CTD small phosphatase 2)
- DDX23 (DEAD-box helicase 23)
- DDX6 (DEAD-box helicase 6)
- ERGIC2 (ERGIC and golgi 2)
- ESYT1 (extended synaptotagmin 1)
- ETS1 (ETS proto-oncogene 1, transcription factor)
- FERMT2 (FERM domain containing kindlin 2)
- FNDC3B (fibronectin type III domain containing 3B)
- FNIP1 (folliculin interacting protein 1)
- HIPK3 (homeodomain interacting protein kinase 3)
- HMGA2 (high mobility group AT-hook 2)
- IGF2BP1 (insulin like growth factor 2 mRNA binding protein 1)
- KIAA1549L (KIAA1549 like)
- LTBP1 (latent transforming growth factor beta binding protein 1)
- LYSMD1 (LysM domain containing 1)
- MATR3 (matrin 3)
- MCM6 (minichromosome maintenance complex component 6)
- MORF4L2 (mortality factor 4 like 2)
- MSH2 (mutS homolog 2)
- NOTCH2NLA (notch 2 N-terminal like A)
- NRP1 (neuropilin 1)
- OPA3 (outer mitochondrial membrane lipid metabolism regulator OPA3)
- PDE4DIP (phosphodiesterase 4D interacting protein)
- PHLDA1 (pleckstrin homology like domain family A member 1)
- PITPNB (phosphatidylinositol transfer protein beta)
- RAB11FIP5 (RAB11 family interacting protein 5)
- RCN2 (reticulocalbin 2)
- RPS15 (ribosomal protein S15)
- RREB1 (ras responsive element binding protein 1)
- RUVBL2 (RuvB like AAA ATPase 2)
- SETX (senataxin)
- SIK2 (salt inducible kinase 2)
- TARDBP (TAR DNA binding protein)
- TERF2IP (TERF2 interacting protein)
- TMEM87A (transmembrane protein 87A)
- TRRAP (transformation/transcription domain associated protein)
- TXLNA (taxilin alpha)
- UAP1 (UDP-N-acetylglucosamine pyrophosphorylase 1)
- WDCP (WD repeat and coiled coil containing)
- WDR55 (WD repeat domain 55)
- XPO1 (exportin 1)
- ZNF687 (zinc finger protein 687)
